MNXR171231: reaction in the MetaNetX namespace

Reaction: dodecanal (MNXM11432) + O2 (MNXM735438) + H2O (WATER) = H(+) (MNXM1) + dodecanoate (MNXM402) + H2O2 (MNXM732620)
Mass and charge balanced.

The same reaction in each source database:
- Rhea 59004: dodecanal + O2 + H2O = dodecanoate + H2O2 + H(+)
